Relations of Homo sapiens POC1B-AS1 in Comparative Toxicogenomics Database, through Pathway Commons

POC1B-AS1 is affected by Aflatoxin B2 alpha [PMID 30157460]; aristolochic acid A [PMID 33212167].